Organism: Parasynechococcus marenigrum (strain WH8102)

Sub-pathway: L-ornithine and N-acetyl-L-glutamate from L-glutamate and N(2)-acetyl-L-ornithine (cyclic)
Step 1 of 1: Arginine biosynthesis bifunctional protein ArgJ, gene argJ (SYNW2353), UniProt Q7U3S6, EC 2.3.1.35, 2.3.1.1
  N(2)-acetyl-L-ornithine + L-glutamate = N-acetyl-L-glutamate + L-ornithine [RHEA:15349]
  L-glutamate + acetyl-CoA = N-acetyl-L-glutamate + CoA + H(+) [RHEA:24292]
  Location: Cytoplasm
  Evidence for the pathway: by sequence model

Sub-pathway: N(2)-acetyl-L-ornithine from L-glutamate
Step 1 of 4: Arginine biosynthesis bifunctional protein ArgJ, gene argJ (SYNW2353), UniProt Q7U3S6, EC 2.3.1.35, 2.3.1.1
  N(2)-acetyl-L-ornithine + L-glutamate = N-acetyl-L-glutamate + L-ornithine [RHEA:15349]
  L-glutamate + acetyl-CoA = N-acetyl-L-glutamate + CoA + H(+) [RHEA:24292]
  Location: Cytoplasm
  Function: Catalyzes two activities which are involved in the cyclic version of arginine biosynthesis: the synthesis of N-acetylglutamate from glutamate and acetyl-CoA as the acetyl donor, and of ornithine by transacetylation between N(2)-acetylornithine and glutamate.
  Evidence for the pathway: by sequence model
Step 2 of 4: Acetylglutamate kinase, gene argB (SYNW1780), UniProt Q7U5C7, EC 2.7.2.8
  N-acetyl-L-glutamate + ATP = N-acetyl-L-glutamyl 5-phosphate + ADP [RHEA:14629]
  Location: Cytoplasm
  Evidence for the pathway: by sequence model
Step 3 of 4: N-acetyl-gamma-glutamyl-phosphate reductase, gene argC (SYNW1262), UniProt Q7U6S4, EC 1.2.1.38
  N-acetyl-L-glutamate 5-semialdehyde + phosphate + NADP(+) = N-acetyl-L-glutamyl 5-phosphate + NADPH + H(+) [RHEA:21588]
  Location: Cytoplasm
  Evidence for the pathway: by sequence model
Step 4 of 4: Acetylornithine aminotransferase, gene argD (SYNW1634), UniProt Q7U5R5, EC 2.6.1.11
  N(2)-acetyl-L-ornithine + 2-oxoglutarate = N-acetyl-L-glutamate 5-semialdehyde + L-glutamate [RHEA:18049]
  Cofactors: pyridoxal 5'-phosphate
  Location: Cytoplasm
  Evidence for the pathway: by sequence model

Sub-pathway: carbamoyl phosphate from bicarbonate
Step 1 of 1: Carbamoyl phosphate synthase small chain, gene carA (SYNW1026), UniProt Q7U7F9, EC 6.3.5.5
  hydrogencarbonate + L-glutamine + 2 ATP + H2O = carbamoyl phosphate + L-glutamate + 2 ADP + phosphate + 2 H(+) [RHEA:18633]
  L-glutamine + H2O = L-glutamate + NH4(+) [RHEA:15889]
  Evidence for the pathway: by sequence model

Sub-pathway: L-arginine from L-ornithine and carbamoyl phosphate
Step 1 of 3: Ornithine carbamoyltransferase, gene argF (SYNW1586), UniProt Q7U5V5, EC 2.1.3.3
  carbamoyl phosphate + L-ornithine = L-citrulline + phosphate + H(+) [RHEA:19513]
  Location: Cytoplasm
  Evidence for the pathway: by sequence model
Step 2 of 3: Argininosuccinate synthase, gene argG (SYNW2513), UniProt Q7U3B9, EC 6.3.4.5
  L-citrulline + L-aspartate + ATP = 2-(N(omega)-L-arginino)succinate + AMP + diphosphate + H(+) [RHEA:10932]
  Location: Cytoplasm
  Evidence for the pathway: by sequence model
Step 3 of 3: Argininosuccinate lyase, gene argH (SYNW0013), UniProt Q7TTY1, EC 4.3.2.1
  2-(N(omega)-L-arginino)succinate = fumarate + L-arginine [RHEA:24020]
  Location: Cytoplasm
  Evidence for the pathway: by sequence model

Pathway: L-arginine biosynthesis (amino-acid biosynthesis) in Parasynechococcus marenigrum (strain WH8102).
